azoxystrobin
Homo sapiens, Comparative Toxicogenomics Database, MeSH C087670

Azoxystrobin results in decreased expression of mRNA:
- AARS1, ABCA1, ABCC5, ABCF3, ABHD6, ACADVL, ACTN1, ADAM12, ADAM8, AKAP8, AKR1B1, AKR7A2, ALDH2, AMDHD2, AMER1, ANKRD20A13P, ANXA2, AP2M1, APLP1, ARL4D, ARRDC4, ASF1B, ATF5, ATP11C, ATP5F1C, ATP6V1B2, B3GALT6, BBC3, BCL2L11, BLCAP, BMF, BRD3, BRMS1L, C1S, C2CD5, CALCOCO1, CALR, CAMK2B, CAPS, CASP3, CBLB, CCDC92, CCNE2, CD24, CD55, CDC45, CDH2, CDK5, CDK5R1, CEL, CENPK, CEP57, CHMP4A, CHMP6, CHRNA4, CITED2, CLK2, CLSTN1, CLTB, CREBBP, CTSB, CXCR4, CYCS, CYP26B1, DAAM1, DACH1, DAXX, DBNDD2, DCX, DDR1, DEPDC1, DFFB, DNAJB4, DNTTIP2, DRD2, E2F1, EEF2K, EIF2S1, ELP1, EMX2, ENO2, EP300, ETNK1, ETV1, EVL, EXOSC5, FAM13A, FASN, FBXO7, FGF7P6, FOXO4, FSD1, FSTL1, G6PD, GAA, GADD45B, GAP43, GEN1, GLI3, GLRX, GPC1, GRIA2, GUCY2C, GUSBP15, HDAC2, HES5, HEXA, HK1, HNRNPM, HSPA2, HTATSF1, ID1, IER2, IFITM2, IFITM3, IGF2R, IGFBP2, IGFBP4, IKZF1, ILK, INA, INHBE, KDM3A, KIF5C, KRT18, L1CAM, LAMP1, LILRB3, LMNA, LMOD1, LOXL1, LPAR2, LRP1, LYAR, MAFF, MAFG, MALAT1, MAP1B, MAP2, MAP6, MAPRE3, MAT2A, MEX3B, MLLT11, MMP2, MRE11, MTA1, MYBL1, MYL4, NCAM1 (PMID 33512557)
- NCAN, MT-ND6, NDRG1, NEFL, NFATC4, NFIL3, NFKBIB, NHLH1, NOTCH1, NOTCH3, NPDC1, NPEPL1, NR5A1, NRCAM, NRG1, NUDCD3, NUSAP1, OLFML2B, ORC3, P2RX3, PCDHA9, PDCD6IP, PDK4, PEG10, PGF, PHLDA1, PI4KA, PINK1, PIP4K2B, PITPNA, PLXDC2, PMM2, PNKP, POU4F1, PPIL1, PPP1R15A, PRKAG1, PRKAR1A, PRKN, PRR7, PSIP1, PSMD2, PTK2B, PTPRF, PUS1, PUS7, RAB31, RPAP3, RRP12, SATB1, SCRN1, SDK2, SEMA4B, SEMA6D, SHC1, SLC11A2, SLC17A6, SLC1A2, SLC3A2, SMAD3, SNX13, SOCS2, SOX9, SPDEF, SPRED2, SRD5A1, STAT4, STK10, STK25, SUV39H1, SYNGR3, TCEAL4, TERF2IP, TERT, TGFB3, TGFBR2, TMEM185A, TMEM65, TNC, TNIP1, TPM1, TRIM13, TRPV1, TSPAN3, TST, TUBB2A, TUBB2B, TXNIP, UCHL1, UHRF1, USP7, VEGFD, WDR3, WDTC1, WNT5A, YWHAB, ZDHHC16, ZNF586, ZNF587, ZNF589 (PMID 33512557)
- ABCB1, CP, CYP7B1, EPX, FMO2, FMO3, HOXA3, SCD, SLC51A (PMID 39207506)
- ARG1, CYP7A1, G6PC1 (PMID 32194361)

Azoxystrobin results in increased expression of mRNA:
- ACADM, ACAT2, AEN, AHCY, AHSA1, ALDOA, AMZ2, ARF4, ARHGAP8, ARPP19, ASAH1, ASNS, ASS1, ATF4, ATP5MK, AURKA, B2M, BANF1, BAX, BRD2, BZW2, CCNG1, CDC20, CDCA3, CDH11, CENPH, CETN3, CIB1, CKS2, COA6, COX6B1, COX8A, COXFA4, CYC1, DAD1, DDIT3, DECR1, DEPDC1B, DPY30, DUSP11, DYNLL1, EED, EEF1B2, EFNA1, EIF4B, EIF4EBP1, ETFB, EXOSC8, RUMY1, RUMY3, FDFT1, FDPS, FTL, GATA2, GCLM, GDF15, GET1, GJA1, GMNN, GPHRB, GSR, HAUS1, HMMR, HMOX1, HSD17B11, HSP90AA1, HSP90B1, HSPA8, HSPB1, HSPD1, IARS2, IDI1, IFI44L, ILF2, KIF11, KIF14, KIF15, KIF20A, KIF2C, KTN1, LAGE3, LDHA, LSM5, MCM4, MDH2, MDK, ME1, MORF4L2, MRPL3, MRPL37, MRPS17, MSH2, MTHFD2, NAMPT, NDUFA13, NDUFB3, NDUFV2, NDUFV3, NEK2, NENF, NIPSNAP3A, NQO1, NR3C1, OIP5, PAPSS1, PCMT1, PCNA, PGA5, PHGDH, PIGP, POLB, PPA1, PRDX1, PRDX2, PRR11, PSAT1, PSENEN, RAB11FIP2, RPL11, RPL13A, RPL17, RPL19, RPL22, RPL26, RPL32, RPL36, RPL36AL, RPL4, RPL6, RPL8, RPL9, RPS13, RPS18, RPS2, RPS20, RPS25, RPS27A, RPS27L, RPS5, RPS6, RPS7, RUVBL1, S100A4, SDHB, SEC11A, SLC25A4, SLC25A5, SLC25A6, SNCA, SPAG5 (PMID 33512557)
- SRM, SRP72, SRSF2, STMN1, TACC3, TAGLN, TCEAL9, TGFB1, TIMMDC1, TM7SF3, TMBIM6, TMEM97, TNFRSF10B, TPX2, TRIB3, TUBA1B, UBE2C, VDAC1, VIM, ZFAND2A (PMID 33512557)
- CCND1, CDKN1A, GADD45A, IGFBP1 (PMID 39207506)
- CYP1A1, CYP1A2 (PMID 21784029)
- CYP3A5, NOS3 (PMID 34642769)
- CYP3A4 (PMID 29294346)
- S100P (PMID 32194361)

Azoxystrobin affects the expression of mRNA:
- ARSG, CDT1, CEBPB, INSIG1, LDLR, LSS, SGK2, SLC7A5, TYMS, VEGFA (PMID 33512557)

Azoxystrobin results in increased expression of protein:
- CYP1A1, CYP1A2 (PMID 21784029)
- HIF1A, MAP1LC3B (PMID 39207506)
- CYP2B6 (PMID 29294346)
- MDM2 (PMID 32339800)

Azoxystrobin results in decreased expression of protein:
- MT-ATP6, MT-CYB (PMID 32339800)
- CYP2C19, CYP7A1 (PMID 32194361)

Azoxystrobin results in increased phosphorylation of protein:
- ACACA (PMID 24726979)
- EIF4B (PMID 39207506)

Azoxystrobin results in decreased phosphorylation of protein:
- AKT1 (PMID 32339800)

Azoxystrobin results in increased activity of protein:
- RORC (PMID 20143881)

Interactions in context:
- [cyproconazole co-treated with azoxystrobin] results in increased expression of CYP1A1 mRNA (PMID 29294346)
- [cyproconazole co-treated with azoxystrobin] results in increased expression of CYP2B6 protein (PMID 29294346)
- [azoxystrobin co-treated with cyproconazole] results in increased expression of CYP3A4 protein (PMID 29294346)
- [cyproconazole co-treated with azoxystrobin] results in increased expression of CYP3A4 mRNA (PMID 29294346)
- azoxystrobin binds to and results in increased activity of NR1I2 protein (PMID 33049310)

Effects on cell and tissue processes:
- azoxystrobin affects ATP metabolic process, in Hep G2 Cells, Cytoplasm (PMID 34642769)
- [azoxystrobin affects ATP metabolic process] which results in decreased abundance of Adenosine Triphosphate, in Hep G2 Cells, Cytoplasm (PMID 34642769)
- azoxystrobin results in increased cell death, in Hep G2 Cells (PMID 29294346)
- azoxystrobin results in increased cell death, in Hepatocytes, Cell Line (PMID 29294346)
- azoxystrobin results in decreased cell population proliferation, in Hep G2 Cells (PMID 34642769)
- azoxystrobin results in decreased cellular metabolic process, in Kidney, Cell Line, Transformed (PMID 32607615)
- azoxystrobin results in decreased cellular respiration, in Kidney, Cell Line, Transformed (PMID 32607615)
- azoxystrobin results in decreased cellular respiration, in Hep G2 Cells (PMID 32607615)
- azoxystrobin results in decreased cellular respiration, in Neurons, Cell Line, Transformed, Mitochondria (PMID 33512557)
- azoxystrobin results in increased cellular response to DNA damage stimulus, in Spleen, Lymphocytes, Cell Line (PMID 19591892)
- azoxystrobin results in increased cellular response to DNA damage stimulus, in HCT116 Cells (PMID 19591892)
- azoxystrobin results in decreased fatty acid biosynthetic process, in Hep G2 Cells (PMID 24726979)
- dorsomorphin inhibits the reaction [azoxystrobin results in decreased fatty acid biosynthetic process], in Hep G2 Cells (PMID 24726979)
- azoxystrobin results in increased glycolytic process, in Kidney, Cell Line, Transformed (PMID 32607615)
- azoxystrobin results in increased glycolytic process, in Hep G2 Cells (PMID 32607615)
- azoxystrobin affects regulation of mitochondrial membrane potential, in Kidney, Cell Line, Transformed, Mitochondria (PMID 32607615)
- azoxystrobin affects regulation of mitochondrial membrane potential, in Hep G2 Cells, Mitochondria (PMID 32607615, 34642769)
- azoxystrobin affects regulation of mitochondrial membrane potential, in Neurons, Cell Line, Tumor, Mitochondria (PMID 33512557)
- azoxystrobin affects triglyceride metabolic process, in Liver, Cell Line, Tumor (PMID 32810590)
- [azoxystrobin affects triglyceride metabolic process] which results in increased abundance of Triglycerides, in Liver, Cell Line, Tumor (PMID 32810590)
